# fliAZY

Organism: Escherichia coli K-12 MG1655
Source: RegulonDB 14.5
Location: 1999585-2001789, reverse strand
Promoter sequences: the transcription start is the capital letter

Genes in order:
1. fliA (b1922): RNA polymerase sigma factor FliA
2. fliZ (b1921): DNA-binding transcriptional regulator FliZ
3. tcyJ (b1920): cystine ABC transporter periplasmic binding protein

Transcription units:
- tcyJ, from promoter tcyJp, start -25 from tcyJ, sequence aagaataagatgtagcggagttgtttttgtgtttacaaacaatggctctacactgcaaacAgacataacaacattcggggt; activated by CysB; repressed by GcvB; ends at a mapped terminator. Strong evidence, PMID 16862137, 26350134.
- fliA, fliZ, tcyJ, from promoter fliAp1 (sigma70), start -30 from fliA, sequence cccctcatttcacccactaatcgtccgattaaaaaccctgcagaaacggataatcatgccGataactcatataacgcaggg; activated by FlhDC, H-NS; repressed by NsrR, MatA, CsgD, SutR, IHF; ends at a mapped terminator. Strong evidence, PMID 8550423, 8071234, 31271063, 17213678, 22083893, 24272779, 29196655.
- fliA, fliZ, tcyJ, from promoter fliAp2 (sigma28), start -19 from fliA, sequence acccactaatcgtccgattaaaaaccctgcagaaacggataatcatgccgataactcataTaacgcagggctgtttatcgt; repressed by NsrR; ends at a mapped terminator. Strong evidence, PMID 8550423, 31271063, 17302803.
